Pathway: hydrogen sulfide biosynthesis
Organism: Anoxybacillus flavithermus (strain DSM 21510 / WK1)

Class: Sulfur metabolism

Sub-pathway: sulfite from sulfate
Member: Adenosine 5'-phosphosulfate reductase, gene cysH (Aflv_0316), UniProt B7GG21, EC 1.8.4.10
  [thioredoxin]-disulfide + sulfite + AMP + 2 H(+) = adenosine 5'-phosphosulfate + [thioredoxin]-dithiol [RHEA:21976]
  Cofactors: [4Fe-4S] cluster
  Location: Cytoplasm
  Function: Catalyzes the formation of sulfite from adenosine 5'-phosphosulfate (APS) using thioredoxin as an electron donor.
  Evidence for the pathway: by sequence model

Sub-pathway: hydrogen sulfide from sulfite (NADPH route)
Step 1 of 1: Sulfite reductase [NADPH] hemoprotein beta-component, gene cysI (Aflv_1596), UniProt B7GJU8, EC 1.8.1.2
  hydrogen sulfide + 3 NADP(+) + 3 H2O = sulfite + 3 NADPH + 4 H(+) [RHEA:13801]
  Cofactors: siroheme, [4Fe-4S] cluster
  Function: Component of the sulfite reductase complex that catalyzes the 6-electron reduction of sulfite to sulfide. This is one of several activities required for the biosynthesis of L-cysteine from sulfate.
  Evidence for the pathway: by sequence model
